SynGO synapse annotation of Tmem163
GO-CAM causal activity model. Organism: Rattus norvegicus.
Rationale: SV31 actively transports zinc (zn2+) in a proton-dependent manner. SV31 is able to bind zinc: Recombinant SV31 expression in NGF-differentiated PC12 cells and measurement of zinc binding activity using a cell-permeable zinc indicator FluoZin-3. Comparison of wild-type SV31 and mutated SV31 (putative zinc-binding sites were mutated) revealed significantly reduced zinc-binding capacities for the mutant (Fig.6c). SV31 is able to transport zinc in a proton-dependent manner (Fig.7): SV31 proteoliposomes acidified to pH 6.0 containing the indicator FluoZin-1 exhibit an accumulation of luminal fluorescence after addition of 100 uM Zn2+. SV31 proteoliposomes at pH 8.0, and proteoliposomes containing mutated SV31 acidified to pH 6.0 do not exhibit an accumulation of fluorescence after zinc application.. Experimental description: ??? I am guessing "rat", because in their first paper I found the following information: The open reading frame of the rat SV31 gene (database accession number XM_341114) was synthesized by Epoch Biolabs... 6/6/2017 Pim - Email sent to Walther Volknandt for info on the species of the SV31 protein featured in the paper. The author replied: "the species is rat Best Walter Volknandt" - Species set to *rat* accordingly

Annotated activities:
1. activity of Tmem163 [cell-based assay, cell-free assay, genetically encoded fluorescent electrophysiology assay, over expression analysis: PMID 27917477]
   part of: zinc ion import into synaptic vesicle [PMID 27917477]

Gene products: Tmem163